Quercetin (part 11 of 13)
Homo sapiens, Comparative Toxicogenomics Database, MeSH D011794

- Quercetin inhibits the reaction [[o,p'-DDT results in increased glutathione metabolic process] which results in increased oxidation of Glutathione], in Liver, Hepatocytes, Cell Line (PMID 35122929)
- [Tamoxifen co-treated with Quercetin] affects glutathione metabolic process, in MCF-7 Cells (PMID 32530119)
- [[Tamoxifen co-treated with Quercetin] affects glutathione metabolic process] which affects the abundance of Glutathione, in MCF-7 Cells (PMID 32530119)
- Quercetin inhibits the reaction [Benzoic Acid results in decreased glutathione peroxidase activity], in Erythrocytes (PMID 24745150)
- Quercetin inhibits the reaction [Citric Acid results in decreased glutathione peroxidase activity], in Erythrocytes (PMID 24745150)
- Quercetin inhibits the reaction [Hydrogen Peroxide results in decreased glutathione peroxidase activity], in Brain, Cell Line, Tumor (PMID 25108166)
- Quercetin inhibits the reaction [Benzoic Acid results in decreased glutathione transferase activity], in Erythrocytes (PMID 24745150)
- Quercetin inhibits the reaction [Citric Acid results in decreased glutathione transferase activity], in Erythrocytes (PMID 24745150)
- Quercetin inhibits the reaction [[o,p'-DDT results in increased negative regulation of transferase activity] which results in decreased glutathione transferase activity], in Liver, Hepatocytes, Cell Line (PMID 35122929)
- Quercetin inhibits the reaction [Silver analog results in decreased glutathione transferase activity], in Caco-2 Cells (PMID 27113704)
- Quercetin affects glycoside transport, in Caco-2 Cells (PMID 33184029)
- [Quercetin affects glycoside transport] which affects the transport of acteoside, in Caco-2 Cells (PMID 33184029)
- G3BP1 protein inhibits the reaction [Quercetin results in decreased hexokinase activity], in Tongue, Epithelial Cells, Cell Line, Tumor (PMID 35945655)
- Quercetin results in decreased hexokinase activity, in Tongue, Epithelial Cells, Cell Line, Tumor (PMID 35945655)
- [Quercetin co-treated with dinitrophenyl-human serum albumin conjugate] affects histamine secretion by mast cell, in Mast Cells, Cell Line (PMID 31672514)
- Quercetin results in decreased histamine secretion mediated by immunoglobulin, in Intestines, Mast Cells (PMID 2448357)
- Quercetin results in decreased histamine secretion mediated by immunoglobulin, in Lung, Mast Cells (PMID 2448357)
- Quercetin results in decreased histone deacetylase activity, in HL-60 Cells (PMID 21165570)
- 2-(2-amino-3-methoxyphenyl)-4H-1-benzopyran-4-one inhibits the reaction [Quercetin results in increased histone H3 acetylation], in HL-60 Cells (PMID 21165570)
- EP300 protein affects the reaction [[Quercetin co-treated with trichostatin A] results in increased histone H3 acetylation], in Lung, Cell Line, Tumor (PMID 30958996)
- EP300 protein affects the reaction [[Quercetin co-treated with Vorinostat] results in increased histone H3 acetylation], in Lung, Cell Line, Tumor (PMID 30958996)
- [Quercetin co-treated with trichostatin A] results in increased histone H3 acetylation, in Lung, Cell Line, Tumor (PMID 30958996)
- [Quercetin co-treated with Vorinostat] results in increased histone H3 acetylation, in Lung, Cell Line, Tumor (PMID 30958996)
- Quercetin results in increased histone H3 acetylation, in HL-60 Cells (PMID 21165570)
- EP300 protein affects the reaction [[Quercetin co-treated with trichostatin A] results in increased histone H4 acetylation], in Lung, Cell Line, Tumor (PMID 30958996)
- EP300 protein affects the reaction [[Quercetin co-treated with Vorinostat] results in increased histone H4 acetylation], in Lung, Cell Line, Tumor (PMID 30958996)
- [Quercetin co-treated with trichostatin A] results in increased histone H4 acetylation, in Lung, Cell Line, Tumor (PMID 30958996)
- [Quercetin co-treated with Vorinostat] results in increased histone H4 acetylation, in Lung, Cell Line, Tumor (PMID 30958996)
- Quercetin inhibits the reaction [chromium hexavalent ion results in increased hydrogen peroxide biosynthetic process], in Lung, Cell Line (PMID 27344173)
- Quercetin inhibits the reaction [[IL1B protein co-treated with TNF protein co-treated with IFNG protein] results in increased hydrogen peroxide biosynthetic process], in Human Umbilical Vein Endothelial Cells (PMID 18394220)
- Quercetin results in decreased hydrogen peroxide biosynthetic process, in Blood, Cell Line, Tumor (PMID 30171828)
- Quercetin inhibits the reaction [Bradykinin results in increased inositol phosphate biosynthetic process], in Respiratory System, Myocytes, Smooth Muscle, Cells, Cultured (PMID 23873842)
- Quercetin inhibits the reaction [Histamine results in increased inositol phosphate biosynthetic process], in Respiratory System, Myocytes, Smooth Muscle, Cells, Cultured (PMID 23873842)
- G3BP1 protein inhibits the reaction [Quercetin results in decreased lactate dehydrogenase activity], in Tongue, Epithelial Cells, Cell Line, Tumor (PMID 35945655)
- Quercetin results in decreased lactate dehydrogenase activity, in Tongue, Epithelial Cells, Cell Line, Tumor (PMID 35945655)
- G3BP1 protein inhibits the reaction [[Quercetin affects lactate metabolic process] which results in decreased abundance of Lactic Acid], in Tongue, Epithelial Cells, Cell Line, Tumor (PMID 35945655)
- Quercetin affects lactate metabolic process, in Tongue, Epithelial Cells, Cell Line, Tumor (PMID 35945655)
- [Quercetin affects lactate metabolic process] which results in decreased abundance of Lactic Acid, in Tongue, Epithelial Cells, Cell Line, Tumor (PMID 35945655)
- Quercetin inhibits the reaction [[Fatty Acids co-treated with INS protein] results in increased lipid biosynthetic process], in Hep G2 Cells (PMID 24648896)
- 2-(2-amino-3-methoxyphenyl)-4H-1-benzopyran-4-one inhibits the reaction [Quercetin inhibits the reaction [Ethanol results in increased lipid catabolic process]], in Hepatocytes, Cells, Cultured (PMID 17433488)
- Quercetin affects the reaction [ferrous sulfate promotes the reaction [Ethanol results in increased lipid catabolic process]], in Hepatocytes, Cells, Cultured (PMID 19325051)
- Quercetin affects the reaction [Glucose promotes the reaction [Copper Sulfate results in increased lipid catabolic process]], in Plasma (PMID 19489629)
- Quercetin inhibits the reaction [2,2'-azobis(2-amidinopropane) results in increased lipid catabolic process], in Plasma (PMID 18096136)
- Quercetin inhibits the reaction [Benzoic Acid results in increased lipid catabolic process], in Erythrocytes (PMID 24745150)
- Quercetin inhibits the reaction [Citric Acid results in increased lipid catabolic process], in Erythrocytes (PMID 24745150)
- Quercetin inhibits the reaction [Ethanol results in increased lipid catabolic process], in Hepatocytes, Cells, Cultured (PMID 17433488, 19325051)
- Quercetin inhibits the reaction [Hydrogen Peroxide results in increased lipid catabolic process], in Human Umbilical Vein Endothelial Cells (PMID 21601209)
- Quercetin inhibits the reaction [Hydrogen Peroxide results in increased lipid catabolic process], in Brain, Cell Line, Tumor (PMID 25108166)
- Quercetin inhibits the reaction [[Iron co-treated with Ascorbic Acid] results in increased lipid catabolic process], in Liver (PMID 8968052)
- Quercetin inhibits the reaction [[Iron co-treated with NADP analog] results in increased lipid catabolic process], in Liver (PMID 8968052)
- Quercetin inhibits the reaction [Silver analog results in increased lipid catabolic process], in Caco-2 Cells (PMID 27113704)
- Quercetin results in increased lipid catabolic process, in Prostate, Cell Line, Tumor (PMID 28811126)
- [SB 203580 co-treated with 2-(2-amino-3-methoxyphenyl)-4H-1-benzopyran-4-one] inhibits the reaction [Quercetin inhibits the reaction [Ethanol results in increased lipid catabolic process]], in Hepatocytes, Cells, Cultured (PMID 17433488)
- SB 203580 inhibits the reaction [Quercetin inhibits the reaction [Ethanol results in increased lipid catabolic process]], in Hepatocytes, Cells, Cultured (PMID 17433488)
- 3-methyladenine inhibits the reaction [[Quercetin results in increased lipid oxidation] which results in increased abundance of Malondialdehyde], in Tongue, Cell Line, Tumor (PMID 40009568)
- Ascorbic Acid promotes the reaction [Quercetin inhibits the reaction [tert-Butylhydroperoxide results in increased lipid oxidation]], in Erythrocytes (PMID 12818473)
- Ascorbic Acid promotes the reaction [Quercetin inhibits the reaction [[tert-Butylhydroperoxide results in increased lipid oxidation] which results in increased abundance of Thiobarbituric Acid Reactive Substances]], in Erythrocytes (PMID 12818473)
- BML-275 inhibits the reaction [[Quercetin results in increased lipid oxidation] which results in increased abundance of Malondialdehyde], in Tongue, Cell Line, Tumor (PMID 40009568)
- Emulsions promotes the reaction [Quercetin inhibits the reaction [Paraquat results in increased lipid oxidation]], in Lymphocytes (PMID 32527420)
- Emulsions promotes the reaction [Quercetin inhibits the reaction [[Paraquat results in increased lipid oxidation] which results in increased abundance of Thiobarbituric Acid Reactive Substances]], in Lymphocytes (PMID 32527420)
- Quercetin inhibits the reaction [[Methionine deficiency co-treated with Choline deficiency] results in increased lipid oxidation], in Liver, Cell Line, Tumor (PMID 25712622)
- Quercetin inhibits the reaction [ochratoxin A results in increased lipid oxidation], in Leukocytes, Mononuclear, Cells, Cultured (PMID 25532488)
- Quercetin inhibits the reaction [Paraquat results in increased lipid oxidation], in Lymphocytes (PMID 32527420)
- Quercetin inhibits the reaction [[Paraquat results in increased lipid oxidation] which results in increased abundance of Thiobarbituric Acid Reactive Substances], in Lymphocytes (PMID 32527420)
- Quercetin inhibits the reaction [tert-Butylhydroperoxide results in increased lipid oxidation], in Erythrocytes (PMID 12818473)
- Quercetin inhibits the reaction [[tert-Butylhydroperoxide results in increased lipid oxidation] which results in increased abundance of Thiobarbituric Acid Reactive Substances], in Erythrocytes (PMID 12818473)
- Quercetin results in increased lipid oxidation, in Tongue, Cell Line, Tumor (PMID 40009568)
- [Quercetin results in increased lipid oxidation] which results in increased abundance of Malondialdehyde, in Tongue, Cell Line, Tumor (PMID 40009568)
- Quercetin inhibits the reaction [Copper Sulfate results in increased lipoprotein oxidation], in Serum (PMID 10232833)
- Quercetin results in decreased lipoprotein oxidation, in Plasma (PMID 11723413)
- Quercetin affects the reaction [Glucose promotes the reaction [Copper Sulfate results in increased low-density lipoprotein particle remodeling]], in Plasma (PMID 19489629)
- Emulsions promotes the reaction [Quercetin inhibits the reaction [Paraquat results in decreased lysosomal membrane organization]], in Lymphocytes (PMID 32527420)
- Quercetin inhibits the reaction [Paraquat results in decreased lysosomal membrane organization], in Lymphocytes (PMID 32527420)
- Quercetin inhibits the reaction [Ovalbumin results in increased mast cell degranulation], in Mast Cells, Cells, Cultured (PMID 31672514)
- Quercetin results in decreased melanin biosynthetic process, in Skin, Cells, Cultured (PMID 21290442)
- Quercetin results in increased micronucleus organization, in Spleen, Lymphocytes, Cell Line (PMID 32910239)
- Quercetin results in decreased microtubule polymerization, in Prostate, Cell Line, Tumor (PMID 12390030)
- Quercetin affects mitotic cell cycle, in Spleen, Lymphocytes, Cell Line (PMID 32910239)
- [Quercetin affects mitotic cell cycle] which results in decreased mitotic G1 phase, in Spleen, Lymphocytes, Cell Line (PMID 32910239)
- [bisphenol A co-treated with Quercetin] affects mitotic cell cycle process, in HT29 Cells (PMID 36982678)
- [[bisphenol A co-treated with Quercetin] affects mitotic cell cycle process] which results in increased mitotic S phase, in HT29 Cells (PMID 36982678)
- [bisphenol A co-treated with Quercetin metabolite] affects mitotic cell cycle process, in HT29 Cells (PMID 36982678)
- Quercetin affects mitotic cell cycle process, in HT29 Cells (PMID 36982678)
- Quercetin metabolite affects mitotic cell cycle process, in HT29 Cells (PMID 36982678)
- [Quercetin metabolite affects mitotic cell cycle process] which results in increased mitotic S phase, in HT29 Cells (PMID 36982678)
- [Quercetin results in increased negative regulation of mitotic cell cycle] which affects mitotic S phase, in MCF-7 Cells (PMID 32530119)
- Tamoxifen affects the reaction [[Quercetin results in increased negative regulation of mitotic cell cycle] which affects mitotic S phase], in MCF-7 Cells (PMID 32530119)
- Quercetin results in increased NADPH-hemoprotein reductase activity, in MCF-7 Cells (PMID 9920463)
- [Quercetin co-treated with Catechin] inhibits the reaction [AGT protein results in increased NAD(P)H oxidase H2O2-forming activity], in Mesenteric Arteries, Myocytes, Smooth Muscle, Cells, Cultured (PMID 22295890)
- arachidonic acid 5-hydroperoxide inhibits the reaction [Quercetin results in decreased natural killer cell mediated cytotoxicity], in Lymphocytes (PMID 3081633)
- Quercetin results in decreased natural killer cell mediated cytotoxicity, in Lymphocytes (PMID 3081633)
- Quercetin results in increased necrotic cell death, in Pancreas, Cell Line, Tumor (PMID 33070227)
- Quercetin results in increased negative regulation of cation transmembrane transport, in Stomach, Cell Line, Tumor (PMID 24647664)
- 3-methyladenine inhibits the reaction [Quercetin results in increased negative regulation of cell population proliferation], in HL-60 Cells (PMID 28251795)
- 3-methyladenine promotes the reaction [Quercetin results in increased negative regulation of cell population proliferation], in HL-60 Cells (PMID 28251795)
- benzyloxycarbonyl-valyl-alanyl-aspartyl-fluoromethane inhibits the reaction [Quercetin results in increased negative regulation of cell population proliferation], in HL-60 Cells (PMID 28251795)
- Quercetin results in increased negative regulation of cell population proliferation, in HL-60 Cells, Heterografts (PMID 28251795)
- Quercetin results in increased negative regulation of cell population proliferation, in HL-60 Cells (PMID 28251795)
- Quercetin results in increased negative regulation of cell population proliferation, in Stomach, Cell Line, Tumor (PMID 30152185)
- Quercetin results in increased negative regulation of cell population proliferation, in Ovary, Cell Line, Tumor (PMID 30639267)
- Quercetin results in increased negative regulation of cell population proliferation, in Ovary, Epithelial Cells, Cell Line, Tumor (PMID 38134066)
- Quercetin inhibits the reaction [o,p'-DDT results in increased negative regulation of cellular metabolic process], in Liver, Hepatocytes, Cell Line (PMID 35122929)
- Quercetin inhibits the reaction [tert-Butylhydroperoxide affects negative regulation of glucose transmembrane transport], in Placenta, Cell Line (PMID 24432408, 24513520)
- Quercetin inhibits the reaction [o,p'-DDT results in increased negative regulation of glutathione peroxidase activity], in Liver, Hepatocytes, Cell Line (PMID 35122929)
- Quercetin results in increased negative regulation of I-kappaB kinase/NF-kappaB signaling, in Myeloid Progenitor Cells, Cell Line, Tumor (PMID 20386467)
- Quercetin results in increased negative regulation of I-kappaB kinase/NF-kappaB signaling, in Stomach, Cell Line, Tumor (PMID 20386467)
- Quercetin results in increased negative regulation of I-kappaB kinase/NF-kappaB signaling, in Colon, Cell Line, Tumor (PMID 20386467)
- Quercetin results in increased negative regulation of inflammatory response to antigenic stimulus, in Neutrophils (PMID 29740324)
- Quercetin results in increased negative regulation of leukocyte cell-cell adhesion, in Neutrophils (PMID 29740324)
- Emulsions promotes the reaction [Quercetin inhibits the reaction [Paraquat results in increased negative regulation of mitochondrial membrane potential]], in Lymphocytes (PMID 32527420)
- Quercetin inhibits the reaction [o,p'-DDT results in increased negative regulation of mitochondrial membrane potential], in Liver, Hepatocytes, Cell Line (PMID 35122929)
- Quercetin inhibits the reaction [Paraquat results in increased negative regulation of mitochondrial membrane potential], in Lymphocytes (PMID 32527420)
- [epigallocatechin gallate co-treated with Quercetin] promotes the reaction [Docetaxel results in increased negative regulation of mitotic cell cycle], in Pancreas, Cell Line, Tumor (PMID 25655047)
- [ESR1 protein results in increased susceptibility to Quercetin] which results in increased negative regulation of mitotic cell cycle, in HeLa Cells (PMID 19194971)
- [ESR2 protein results in increased susceptibility to Quercetin] which results in increased negative regulation of mitotic cell cycle, in HeLa Cells (PMID 21732360)
- Fulvestrant inhibits the reaction [[ESR1 protein results in increased susceptibility to Quercetin] which results in increased negative regulation of mitotic cell cycle], in HeLa Cells (PMID 19194971)
- [Quercetin analog co-treated with Gold analog] results in increased negative regulation of mitotic cell cycle, in Cervix Uteri, Cell Line, Tumor (PMID 27470402)
- [Quercetin co-treated with Cisplatin] results in increased negative regulation of mitotic cell cycle, in Pleural Cavity, Cell Line, Tumor (PMID 27514524)
- [Quercetin co-treated with hyperoside] results in increased negative regulation of mitotic cell cycle, in Kidney, Cell Line, Tumor (PMID 24173369)
- Quercetin promotes the reaction [Fluorouracil results in increased negative regulation of mitotic cell cycle], in Pancreatic Ducts, Epithelial Cells, Cell Line, Tumor (PMID 24368982)
- Quercetin promotes the reaction [Gemcitabine results in increased negative regulation of mitotic cell cycle], in Pancreatic Ducts, Epithelial Cells, Cell Line, Tumor (PMID 24368982)
- Quercetin results in decreased negative regulation of mitotic cell cycle, in Blood, Cell Line, Tumor (PMID 1581893)
- Quercetin results in decreased negative regulation of mitotic cell cycle, in Stomach, Cell Line, Tumor (PMID 22230496)
- Quercetin results in increased negative regulation of mitotic cell cycle, in Prostate, Cell Line, Tumor (PMID 22431435, 28811126)
- Quercetin results in increased negative regulation of mitotic cell cycle, in Liver, Cell Line, Tumor (PMID 25896587)
- Quercetin results in increased negative regulation of mitotic cell cycle, in MCF-7 Cells (PMID 19293639, 20803121, 32530119)
- Quercetin results in increased negative regulation of mitotic cell cycle, in HL-60 Cells (PMID 22555976, 28251795)
- Quercetin results in increased negative regulation of mitotic cell cycle, in Hep G2 Cells (PMID 25896587)
- Quercetin results in increased negative regulation of mitotic cell cycle, in HT29 Cells (PMID 19293639)
- Quercetin results in increased negative regulation of mitotic cell cycle, in Pancreatic Ducts, Epithelial Cells, Cell Line, Tumor (PMID 24368982)
- Quercetin results in increased negative regulation of mitotic cell cycle, in Aorta, Myocytes, Smooth Muscle, Cells, Cultured (PMID 11854699)
- Quercetin results in increased negative regulation of mitotic cell cycle, in Salivary Glands, Cell Line, Tumor (PMID 20386985)
- Quercetin results in increased negative regulation of mitotic cell cycle, in Lung, Cell Line, Tumor (PMID 25830055)
- Quercetin results in increased negative regulation of mitotic cell cycle, in Blood, Cell Line, Tumor (PMID 30171828)
- Quercetin results in increased negative regulation of phosphatidylinositol 3-kinase signaling, in Myeloid Progenitor Cells, Cell Line, Tumor (PMID 20386467)
- Quercetin results in increased negative regulation of phosphatidylinositol 3-kinase signaling, in Stomach, Cell Line, Tumor (PMID 20386467)
- Quercetin results in increased negative regulation of phosphatidylinositol 3-kinase signaling, in Colon, Cell Line, Tumor (PMID 20386467)
- Quercetin results in increased negative regulation of phosphatidylinositol 3-kinase signaling, in Ovary, Epithelial Cells, Cell Line, Tumor (PMID 38134066)
- Quercetin inhibits the reaction [o,p'-DDT results in increased negative regulation of protein localization to nucleus], in Liver, Hepatocytes, Cell Line (PMID 35122929)
- Quercetin inhibits the reaction [[o,p'-DDT results in increased negative regulation of protein localization to nucleus] which affects the localization of NFE2L2 protein], in Liver, Hepatocytes, Cell Line (PMID 35122929)
- Quercetin inhibits the reaction [o,p'-DDT results in increased negative regulation of superoxide dismutase activity], in Liver, Hepatocytes, Cell Line (PMID 35122929)
- Quercetin inhibits the reaction [o,p'-DDT results in increased negative regulation of transferase activity], in Liver, Hepatocytes, Cell Line (PMID 35122929)
- Quercetin inhibits the reaction [[IL1B protein co-treated with TNF protein co-treated with IFNG protein] results in increased nitric oxide biosynthetic process], in Human Umbilical Vein Endothelial Cells (PMID 18394220)
- Quercetin promotes the reaction [Silver analog results in increased nitric oxide biosynthetic process], in Caco-2 Cells (PMID 27113704)
- [Resveratrol co-treated with pterostilbene co-treated with Quercetin co-treated with tocotrienol, delta co-treated with Niacin] results in decreased nitric oxide biosynthetic process, in Serum (PMID 24319627)
- Quercetin inhibits the reaction [ochratoxin A results in increased nitric oxide production involved in inflammatory response], in Leukocytes, Mononuclear, Cells, Cultured (PMID 25532488)
- Quercetin results in increased nuclear fragmentation involved in apoptotic nuclear change, in HL-60 Cells (PMID 28251795)
- Quercetin inhibits the reaction [alanyl-tyrosyl-prolyl-glycyl-lysyl-phenylalanine results in increased peptidyl-tyrosine phosphorylation], in Blood Platelets (PMID 19814731)
- Quercetin inhibits the reaction [EGF protein results in increased peptidyl-tyrosine phosphorylation], in Skin, Cell Line, Tumor (PMID 10556937)
- Quercetin inhibits the reaction [F2 protein results in increased peptidyl-tyrosine phosphorylation], in Blood Platelets (PMID 19814731)
- Quercetin inhibits the reaction [TFLLRNPNDK-NH2 results in increased peptidyl-tyrosine phosphorylation], in Blood Platelets (PMID 19814731)
- Quercetin inhibits the reaction [Adenosine Diphosphate results in increased platelet aggregation], in Blood Platelets (PMID 23249183)
- Quercetin inhibits the reaction [alanyl-tyrosyl-prolyl-glycyl-lysyl-phenylalanine results in increased platelet aggregation], in Blood (PMID 19814731)
- Quercetin inhibits the reaction [[alanyl-tyrosyl-prolyl-glycyl-lysyl-phenylalanine results in increased platelet aggregation] which results in increased secretion of Serotonin], in Blood (PMID 19814731)
- Quercetin inhibits the reaction [Arachidonic Acid results in increased platelet aggregation], in Blood Platelets (PMID 23249183)
- Quercetin inhibits the reaction [F2 protein results in increased platelet aggregation], in Blood (PMID 19814731)
- Quercetin inhibits the reaction [[F2 protein results in increased platelet aggregation] which results in increased secretion of Serotonin], in Blood (PMID 19814731)
- Quercetin inhibits the reaction [TFLLRNPNDK-NH2 results in increased platelet aggregation], in Blood (PMID 19814731)
- Quercetin inhibits the reaction [[TFLLRNPNDK-NH2 results in increased platelet aggregation] which results in increased secretion of Serotonin], in Blood (PMID 19814731)
- 2-(2-amino-3-methoxyphenyl)-4H-1-benzopyran-4-one inhibits the reaction [Quercetin results in increased positive regulation of alkaline phosphatase activity], in Dental Pulp, Cells, Cultured (PMID 24102669)
- Quercetin results in increased positive regulation of alkaline phosphatase activity, in Dental Pulp, Cells, Cultured (PMID 24102669)
- Quercetin results in decreased positive regulation of angiogenesis, in Prostate, Cell Line, Tumor (PMID 26676551)
- benzyloxycarbonyl-valyl-alanyl-aspartyl-fluoromethane inhibits the reaction [Quercetin results in increased positive regulation of apoptotic DNA fragmentation], in HL-60 Cells (PMID 28251795)
- pifithrin inhibits the reaction [Quercetin results in increased positive regulation of apoptotic DNA fragmentation], in Synovial Membrane, Fibroblasts, Cells, Cultured (PMID 22983795)
- Quercetin analog results in increased positive regulation of apoptotic DNA fragmentation, in Lung, Cell Line, Tumor (PMID 25289772)
- Quercetin results in increased positive regulation of apoptotic DNA fragmentation, in HL-60 Cells (PMID 12874837, 16158945, 28251795)
- Quercetin results in increased positive regulation of apoptotic DNA fragmentation, in Synovial Membrane, Fibroblasts, Cells, Cultured (PMID 22983795)
- Quercetin results in increased positive regulation of apoptotic DNA fragmentation, in Ovary, Cell Line, Tumor (PMID 30639267)
- TP53 protein promotes the reaction [Quercetin results in increased positive regulation of apoptotic DNA fragmentation], in Synovial Membrane, Fibroblasts, Cells, Cultured (PMID 22983795)
- 2-(2-amino-3-methoxyphenyl)-4H-1-benzopyran-4-one inhibits the reaction [Quercetin results in increased positive regulation of apoptotic process], in Stomach, Cell Line, Tumor (PMID 24647664)
- Acetylcysteine inhibits the reaction [Quercetin results in increased positive regulation of apoptotic process], in MCF-7 Cells (PMID 20083342)
- benzoylcarbonyl-aspartyl-glutamyl-valyl-aspartyl-fluoromethyl ketone inhibits the reaction [Quercetin results in increased positive regulation of apoptotic process], in Mammary Glands, Human, Cell Line, Tumor (PMID 19017364)
- Caspase Inhibitors inhibits the reaction [Quercetin results in increased positive regulation of apoptotic process], in HL-60 Cells (PMID 12874837)
- Chloroquine promotes the reaction [Quercetin results in increased positive regulation of apoptotic process], in Myeloid Progenitor Cells, Cell Line, Tumor (PMID 25293876)
- epigallocatechin gallate promotes the reaction [Quercetin results in increased positive regulation of apoptotic process], in Mammary Glands, Human, Cell Line, Tumor (PMID 19017364)
- HSPA5 protein inhibits the reaction [Quercetin results in increased positive regulation of apoptotic process], in Mammary Glands, Human, Cell Line, Tumor (PMID 19017364)
- HSPB1 mRNA inhibits the reaction [Quercetin results in increased positive regulation of apoptotic process], in U937 Cells (PMID 26648539)
- pyrazolanthrone inhibits the reaction [Quercetin results in increased positive regulation of apoptotic process], in Stomach, Cell Line, Tumor (PMID 24647664)
- pyrazolanthrone inhibits the reaction [Quercetin results in increased positive regulation of apoptotic process], in Mammary Glands, Human, Cell Line, Tumor (PMID 19017364)
- [Quercetin co-treated with hyperoside] results in increased positive regulation of apoptotic process, in Prostate, Cell Line, Tumor (PMID 25354548)
- Quercetin inhibits the reaction [Cisplatin results in increased positive regulation of apoptotic process], in Ovary, Cell Line, Tumor (PMID 24999622)
- Quercetin inhibits the reaction [o,p'-DDT results in increased positive regulation of apoptotic process], in Liver, Hepatocytes, Cell Line (PMID 35122929)
- Quercetin promotes the reaction [Gemcitabine results in increased positive regulation of apoptotic process], in Lung, Cell Line, Tumor (PMID 26050647)
- Quercetin promotes the reaction [Glucose results in increased positive regulation of apoptotic process], in Human Umbilical Vein Endothelial Cells (PMID 25373458)
- Quercetin promotes the reaction [manumycin results in increased positive regulation of apoptotic process], in Ovary, Cell Line, Tumor (PMID 14625852)
- Quercetin promotes the reaction [TNFSF10 protein results in increased positive regulation of apoptotic process], in Lung, Cell Line, Tumor (PMID 17548900)
- Quercetin results in increased positive regulation of apoptotic process, in Myeloid Progenitor Cells, Cell Line, Tumor (PMID 25084985, 25293876)
- Quercetin results in increased positive regulation of apoptotic process, in K562 Cells (PMID 21867607)
- Quercetin results in increased positive regulation of apoptotic process, in Neural Stem Cells, Cell Line, Tumor (PMID 19112469)
- Quercetin results in increased positive regulation of apoptotic process, in U937 Cells (PMID 26648539)
- Quercetin results in increased positive regulation of apoptotic process, in Stomach, Cell Line, Tumor (PMID 24647664, 30152185)
- Quercetin results in increased positive regulation of apoptotic process, in Hep G2 Cells (PMID 19207037, 19623560, 38040415)
- Quercetin results in increased positive regulation of apoptotic process, in Prostate, Cell Line, Tumor (PMID 16898267)
- Quercetin results in increased positive regulation of apoptotic process, in Lung, Cell Line, Tumor (PMID 26050647)
- Quercetin results in increased positive regulation of apoptotic process, in Mammary Glands, Human, Cell Line, Tumor (PMID 19017364)
- Quercetin results in increased positive regulation of apoptotic process, in Neuroglia, Cell Line, Tumor (PMID 25481090)
- Quercetin results in increased positive regulation of apoptotic process, in MCF-7 Cells (PMID 19293639, 20083342)
- Quercetin results in increased positive regulation of apoptotic process, in Synovial Membrane, Fibroblasts, Cells, Cultured (PMID 22592909)
- Quercetin results in increased positive regulation of apoptotic process, in HT29 Cells (PMID 19293639)
- Quercetin results in increased positive regulation of apoptotic process, in Skin, Epithelial Cells, Cell Line, Tumor (PMID 32229109)
